Pathway figure: Proposed model of signaling pathway in KC cornea that leads to keratocyte apoptosis during KC
Paper: Modeling Keratoconus Using Induced Pluripotent Stem Cells. Roy Joseph, et al. Invest Ophthalmol Vis Sci. 2016 Jul;57(8):3685-3697. PMC5996875, Figure 8
Possible Homo sapiens genes, matched automatically to the figure's text: FGF8, PIK3CG, CASP8, FGF3, PIK3R3, FGF7, FGF1, CASP4, FGF9, FGF10, FGF11, FGF20, CASP9, CASP10, FGF2, FGF18, FGF17, FGF4, FGF5, FGF6, CASP2, FGF12, FGF13, FGF14, PIK3CB, PIK3CD, AKT3, AKT1, AKT2, BAD, CASP12, CASP14, CASP1, FGFR2, CASP3, CASP5, CASP6, CASP7, PIK3CA, FGF21, FGF22, FGF23, PIK3R6, FGF16, FGF19, PIK3R5, PIK3R4

Caption: A proposed model of signaling pathway in KC cornea that leads to keratocyte apoptosis during KC. It shows the FGF signal transduction that results in the phosphorylation of AKT leading to growth and proliferation, and is mediated through BAD phosphorylation. When this signal transduction is inhibited, it leads to cell apoptosis. This could be potential mechanism for keratocytes apoptosis in keratoconus cornea.
